Yeast Apoptosis (SBML model, repository KevinJChen/cellcollective) (part 1 of 2)

Publication: PMID 23233838

Programmed cell death (PCD) is an essential cellular mechanism that is evolutionary conserved, mediated through various pathways and acts by integrating different stimuli. Many diseases such as neurodegenerative diseases and cancers are found to be caused by, or associated with, regulations in the cell death pathways. Yeast Saccharomyces cerevisiae, is a unicellular eukaryotic organism that shares with human cells components and pathways of the PCD and is therefore used as a model organism. Boolean modeling is becoming promising approach to capture qualitative behavior and describe essential properties of such complex networks. Here we present large literature-based and to our knowledge first Boolean model that combines pathways leading to apoptosis (a type of PCD) in yeast. Analysis of the yeast model confirmed experimental findings of anti-apoptotic role of Bir1p and pro-apoptotic role of Stm1p and revealed activation of the stress protein kinase Hog proposing the maximal level of activation upon heat stress. In addition we extended the yeast model and created an in silico humanized yeast in which human pro- and anti-apoptotic regulators Bcl-2 family and Valosin-contain protein (VCP) are included in the model. We showed that accumulation of Bax in silico humanized yeast shows apoptotic markers and that VCP is essential target of Akt Signaling. The presented Boolean model provides comprehensive description of yeast apoptosis network behavior. Extended model of humanized yeast gives new insights of how complex human disease like neurodegeneration can initially be tested.

Compartments: extracellular; cytosol

Species
- Adozelesin [extracellular]: symbol S_1; fixed. Drug input (external species)
- Salt [extracellular]: symbol S_12; fixed
- CU2 [extracellular]: symbol S_13; fixed. Copper ion
- H2O2 [extracellular]: symbol S_19; fixed. Hydroxide peroxide
- MG2 [extracellular]: symbol S_28; fixed
- Mating [extracellular]: symbol S_39; fixed. Mating pheromone (external species)
- AceticAcid [extracellular]: symbol S_41; fixed. Chemical input (external species)
- Stress [extracellular]: symbol S_45; fixed
- HK [extracellular]: symbol S_51; fixed
- CPR3 [extracellular]: symbol S_62; fixed
- Heat [extracellular]: symbol S_65; fixed
- AbnormalTelomer [extracellular]: symbol S_69; fixed. Abnormal telomerase (external species)
- RedActinDyn [extracellular]: symbol S_72; fixed
- ESP1 [cytosol]: symbol S_2; initial 0; levels 0-1. Separase protein UniProt AccessionID: Q03018
- AdenylateCyclase [cytosol]: symbol S_3; initial 0; levels 0-1. Lyase enzyme
- DNA-Frag [cytosol]: symbol S_4; initial 0; levels 0-1. DNA fragmentation
- CytC-MT [cytosol]: symbol S_5; initial 0; levels 0-1. CytochromC in mitochondria UniProt AccessionID: P07143
- ROS-MT [cytosol]: symbol S_6; initial 0; levels 0-1. Reactive oxygen species in mitochondria
- MCD1-NUC [cytosol]: symbol S_7; initial 0; levels 0-1. Mitotic chromosome determinant in nucleus UniProt AccessionID: Q12158
- STM1-CYT [cytosol]: symbol S_8; initial 0; levels 0-1. Translation initiation factor (TIF3) in cytososl UniProt AccessionID: P39015
- MAPK [cytosol]: symbol S_9; initial 0; levels 0-1. Map kinase cascade UniProt AccessionID: B3LT78
- CDC48 [cytosol]: symbol S_10; initial 0; levels 0-1. Cell division cycle UniProt AccessionID: P25694
- EMC4 [cytosol]: symbol S_11; initial 0; levels 0-1. ER membrane protein complex UniProt AccessionID: P53073
- DRE2_TAH18 [cytosol]: symbol S_14; initial 0; levels 0-1. Dre2-TAH18 complex
- YCA1 [cytosol]: symbol S_15; initial 0; levels 0-1. MetaCAspase UniProt AccessionID: Q08601
- FVY10 [cytosol]: symbol S_16; initial 0; levels 0-1. Function required for yeast viability UniProt AccessionID: P40492
- POR1-2 [cytosol]: symbol S_17; initial 0; levels 0-1. Porin UniProt AccessionID: P04840, UniProt AccessionID: P40478
- ROS-CYT [cytosol]: symbol S_18; initial 0; levels 0-1. Reactive oxygen species in cytososl
- SLT2 [cytosol]: symbol S_20; initial 0; levels 0-1. Syntaxin (SYN8) UniProt AccessionID: Q00772
- DesCyclinCCDK8 [cytosol]: symbol S_21; initial 0; levels 0-1. Destruction of cylinC/CDCk8
- NMA111-NUC [cytosol]: symbol S_22; initial 0; levels 0-1. Nuclear mediator of apoptosis in nucleus UniProt AccessionID: P53920
- CDC6 [cytosol]: symbol S_23; initial 0; levels 0-1. Cell division Cycle UniProt AccessionID: P09119
- SOD1 [cytosol]: symbol S_24; initial 0; levels 0-1. Superoxide dismutase Uniprot AccessionID: P00445
- TOR1 [cytosol]: symbol S_25; initial 0; levels 0-1. Target of rapamycin UniProt AccessionID: P35169
- CAMP [cytosol]: symbol S_26; initial 0; levels 0-1. Cyclic adenosine monophosphate
- FIS1 [cytosol]: symbol S_27; initial 0; levels 0-1. Mitochondrial Fission UniProt AccessionID: P40515
- Protosom [cytosol]: symbol S_29; initial 0; levels 0-1. Protosom complex
- RLM1 [cytosol]: symbol S_30; initial 0; levels 0-1. Resistance to lethality of MKK1P386 overexpression UniProt AccessionID: A6ZWG2
- AIF1-MT [cytosol]: symbol S_31; initial 0; levels 0-1. Apoptosis-inducing factor in mitochondria UniProt AccessionID: P52923
- MEC1 [cytosol]: symbol S_32; initial 0; levels 0-1. Mitosis entry checkpoint UniProt AccessionID: P38111
- Tat-D [cytosol]: symbol S_33; initial 0; levels 0-1. 3' >> 5' exonuclease and endonuclease UniProt AccessionID: P34220
- STE20-NUC [cytosol]: symbol S_34; initial 0; levels 0-1. Sterile in nucleus UniProt AccessionID: Q03497
- HOG1 [cytosol]: symbol S_35; initial 0; levels 0-1. High osmolarity glycerol response UniProt AccessionID: Q03213
- MCD1-MT [cytosol]: symbol S_36; initial 0; levels 0-1. Mitotic chromosome determinant in mitochondria
- RPD3 [cytosol]: symbol S_37; initial 0; levels 0-1. Reduced potassium dependency UniProt AccessionID: P32561
- PTP3 [cytosol]: symbol S_38; initial 0; levels 0-1. Protein tyrosine phosphatase UniProt AccessionID: P40048
- SDP1 [cytosol]: symbol S_40; initial 0; levels 0-1. Stress-inducible dual specificity phosphatase UniProt AccessionID: P40479
- NUC1-MT [cytosol]: symbol S_42; initial 0; levels 0-1. Nuclease 1 in mitochondria UniProt AccessionID: P08466
- SVF1 [cytosol]: symbol S_43; initial 0; levels 0-1. Survival factor UniProt AccessionID: Q05515
- CytC-CYT [cytosol]: symbol S_44; initial 0; levels 0-1. CytochromC in cytososl UniProt AccessionID: P08574
- MMI1 [cytosol]: symbol S_46; initial 0; levels 0-1. Translation machinery associated UniProt AccessionID: P35691
- BIR1 [cytosol]: symbol S_47; initial 0; levels 0-1. Baculoviral IAP repeat-containing protein 1
- MDV1 [cytosol]: symbol S_48; initial 0; levels 0-1. Mitochondrial Division UniProt AccessionID: P47025
- HOS3 [cytosol]: symbol S_49; initial 0; levels 0-1. HDA one similar UniProt AccessionID: Q02959
- Apoptosis [cytosol]: symbol S_50; initial 0; levels 0-1. Cell death
- KAP123 [cytosol]: symbol S_52; initial 0; levels 0-1. KaryoPherin UniProt AccessionID: P40069
- PKA [cytosol]: symbol S_53; initial 0; levels 0-1. Protein kinase A UniProt ID: P12370
- NDI1 [cytosol]: symbol S_54; initial 0; levels 0-1. NADH dehydrogenase internal UniProt AccessionID: P32340
- STM1-NUC [cytosol]: symbol S_55; initial 0; levels 0-1. Translation initiation factor (TIF3) in nucleus UniProt AccessionID: P39015
- SRO7 [cytosol]: symbol S_56; initial 0; levels 0-1. Suppressor of rho3 UniPro AccessionID: A6ZWS5
- SNO1 [cytosol]: symbol S_57; initial 0; levels 0-1. SNZ proximal open reading frame UniProt AccessionID: Q03144
- NUC1-NUC [cytosol]: symbol S_58; initial 0; levels 0-1. Nuclease 1 in nucleus UniProt AccessionID: P08466
- PTP2 [cytosol]: symbol S_59; initial 0; levels 0-1. Protein tyrosine phosphatase UniProt AccessionID: P29461
- H2B [cytosol]: symbol S_60; initial 0; levels 0-1. Histon 2B
- STE20-CYT [cytosol]: symbol S_61; initial 0; levels 0-1. Sterile in cytosol UniProt AccessionID: Q03497
- MSN2-4 [cytosol]: symbol S_63; initial 0; levels 0-1. Multicopy suppressor of SNF1 mutation
- NMA111-CYT [cytosol]: symbol S_64; initial 0; levels 0-1. Nuclear mediator of apoptosis in cytososl UniProt AccessionID: P53920
- SOD2 [cytosol]: symbol S_66; initial 0; levels 0-1. Superoxide dismutase Uniprot AccessionID: P00447
- MT-Frag [cytosol]: symbol S_67; initial 0; levels 0-1. Mitochondria fragmentation
- HOG1-Dep [cytosol]: symbol S_68; initial 0; levels 0-1. HOG1 dependent genes UniProt AccessionID: P32485
- RAS2 [cytosol]: symbol S_70; initial 0; levels 0-1. Homologous to RAS proto-oncogene UniProt AccessionID: P01120
- AIF1-NUC [cytosol]: symbol S_71; initial 0; levels 0-1. Apoptosis-inducing factor in nucleus UniProt AccessionID: P52923
- MT-ALT [cytosol]: symbol S_73; initial 0; levels 0-1. Mitochondria alteration

Logical rules
- ESP1 [cytosol]: level 1 if S_19 = 1; otherwise 0
   inputs: H2O2 [extracellular] (activates)
   *H2O2 positively regulates ESP1
- AdenylateCyclase [cytosol]: level 1 if S_45 = 1 or S_70 = 1; otherwise 0
   inputs: RAS2 [cytosol] (activates), Stress [extracellular] (activates)
   *RAS2 positively regulates Adenylate Cyclase *Stress negatively regulates Adenylate Cyclase
- DNA-Frag [cytosol]: level 1 if S_33 = 1 or not (S_55 = 1 or S_33 = 1); otherwise 0
   inputs: STM1-NUC [cytosol] (inhibits), Tat-D [cytosol] (activates)
   Tat-D activates DNA-frag [1,2]. STM1-NUC deactivates DNA-Fra [1,3].
- CytC-MT [cytosol]: level 1 if S_36 = 1 or S_41 = 1; otherwise 0
   inputs: MCD1-MT [cytosol] (activates), AceticAcid [extracellular] (activates)
   *Acetic Acid positively regulates CytC-MT *MCD1-MT positively regulates CytC-MT
- ROS-MT [cytosol]: level 1 if S_54 = 1 and not (S_66 = 1); otherwise 0
   inputs: NDI1 [cytosol] (activates), SOD2 [cytosol] (inhibits)
   NDI1 positively regulates ROS-MT in the absence of SOD2 NDI1 positively regulates ROS-MT in the absence of SOD2
- MCD1-NUC [cytosol]: level 1 if S_2 = 1; otherwise 0
   inputs: ESP1 [cytosol] (activates)
   *ESP1 positively regulates MDC1-NUC
- STM1-CYT [cytosol]: level 1 if S_51 = 1; otherwise 0
   inputs: HK [extracellular] (activates)
   *Housekeeping positively regulates STM1-CYT
- MAPK [cytosol]: level 1 if S_39 = 1; otherwise 0
   inputs: Mating [extracellular] (activates)
   *Mating pheromone positively regulates MAPK
- CDC48 [cytosol]: level 1 if S_51 = 1; otherwise 0
   inputs: HK [extracellular] (activates)
   *Housekeeping positively regulates CDC48
- EMC4 [cytosol]: level 1 if S_51 = 1; otherwise 0
   inputs: HK [extracellular] (activates)
   *Housekeeping positively regulates EMC4
- DRE2_TAH18 [cytosol]: level 1 if S_51 = 1; otherwise 0
   inputs: HK [extracellular] (activates)
   *Housekeeping positively regulates DRE2_TAH18
- YCA1 [cytosol]: level 1 if S_18 = 1 or S_12 = 1 and not (S_56 = 1) or S_44 = 1 or S_67 = 1 or S_72 = 1 or S_32 = 1; otherwise 0
   inputs: MT-Frag [cytosol] (activates), SRO7 [cytosol] (inhibits), ROS-CYT [cytosol] (activates), CytC-CYT [cytosol] (activates), MEC1 [cytosol] (activates), Salt [extracellular] (activates), RedActinDyn [extracellular] (activates)
   *CytC-CYT positively regulates YCA1
- FVY10 [cytosol]: level 1 if S_51 = 1; otherwise 0
   inputs: HK [extracellular] (activates)
   *Housekeeping positively regulates FVY10
- POR1-2 [cytosol]: level 1 if S_51 = 1; otherwise 0
   inputs: HK [extracellular] (activates)
   *Housekeeping positively regulates POR1-2
- ROS-CYT [cytosol]: level 1 if S_2 = 1 or S_54 = 1 or S_10 = 1 or S_72 = 1 or S_41 = 1 and not (S_43 = 1) or S_12 = 1 or S_19 = 1 and not (S_43 = 1) or S_70 = 1 or S_24 = 1 or S_21 = 1 or S_19 = 1 and not (S_11 = 1); otherwise 0
   inputs: ESP1 [cytosol] (activates), H2O2 [extracellular] (activates), RAS2 [cytosol] (activates), SVF1 [cytosol] (inhibits), EMC4 [cytosol] (inhibits), CDC48 [cytosol] (activates), SOD1 [cytosol] (activates), NDI1 [cytosol] (activates), DesCyclinCCDK8 [cytosol] (activates), Salt [extracellular] (activates), RedActinDyn [extracellular] (activates), AceticAcid [extracellular] (activates)
   CDC48 , DesCyclinCCDK8 [3], ESP1 [6], RAS2 [2], and NDI1 independently positively regulate ROS-CYT [1]. ROS-CYT is negatively regulated by SVF1 in the presence of H2O2 or Acetic Acid [1,7]. ROS-CYT is negatively regulated by EMC4 when in the presenc